A compound

Properties:
* Formula: C13H20O
* Exact mass: 192.1514
* Mol weight: 192.30

Classification:
* Phytochemical compounds > Terpenoids > Carotenoids and apocarotenoids > Apocarotenoids

Name of this compound: alpha-Ionone
KEGG compound C12286

Comment:
* See beta-Ionone

Cross-references:
* CAS: 127-41-3
* PubChem: 14430
* NIKKAJI: J183.660I
